probable enoyl-CoA hydratase/isomerase (PA1821)

Organism: Pseudomonas aeruginosa PAO1
Location: Cytoplasmic
General function: metabolic process
Specific function: catalytic activity

Reactions
D-3-HYDROXYACYL-COA => Cis-2-enoyl-CoAs + Water
L-3-HYDROXYACYL-COA => TRANS-D2-ENOYL-COA + Water
Long-Chain-3S-Hydroxyacyl-CoAs => Long-Chain-Trans-23-Dehydroacyl-CoA + Water

Gene Ontology
Function: catalytic activity
Process: metabolic process